Malonyl-CoA biosynthesis in Christiangramia forsetii (strain DSM 17595 / CGMCC 1.15422 / KT0803) (Gramella forsetii)

Class: Lipid metabolism

Sub-pathway: malonyl-CoA from acetyl-CoA
Step 1 of 1: Acetyl-coenzyme A carboxylase carboxyl transferase subunit alpha, gene accA (GFO_0598), UniProt A0LYY6, EC 2.1.3.15
  N(6)-carboxybiotinyl-L-lysyl-[protein] + acetyl-CoA = N(6)-biotinyl-L-lysyl-[protein] + malonyl-CoA [RHEA:54728]
  Location: Cytoplasm
  Function: Component of the acetyl coenzyme A carboxylase (ACC) complex. First, biotin carboxylase catalyzes the carboxylation of biotin on its carrier protein (BCCP) and then the CO(2) group is transferred by the carboxyltransferase to acetyl-CoA to form malonyl-CoA.
  Evidence for the pathway: by sequence model
Step 1 of 1: Acetyl-coenzyme A carboxylase carboxyl transferase subunit beta, gene accD (GFO_0383), UniProt A0LYC3, EC 2.1.3.15
  N(6)-carboxybiotinyl-L-lysyl-[protein] + acetyl-CoA = N(6)-biotinyl-L-lysyl-[protein] + malonyl-CoA [RHEA:54728]
  Location: Cytoplasm
  Evidence for the pathway: by sequence model
